Reactions of a pathway with the enzymes measured for them (part 2 of 3)
96. H+ + NADPH + 4-Hydroxyphenylacetaldehyde <-> NADP+ + 4-Hydroxyphenylethanol
   aldehyde reductase (EC 1.1.1.21): Homo sapiens AKR1B1 (P15121)
   alcohol dehydrogenase (NADP+) (EC 1.1.1.2): Bos taurus AKR1A1 (Q3ZCJ2); Sus scrofa AKR1A1 (P50578)
97. ATP + N-Acetyl-D-mannosamine <-> ADP + N-Acetyl-D-mannosamine 6-phosphate
   glucokinase (EC 2.7.1.2): Aeropyrum pernix glk (Q9YA47)
   N-acylmannosamine kinase (EC 2.7.1.60): Escherichia coli nanK (P45425); Mus musculus Nagk (Q9QZ08); Rattus norvegicus Gne (O35826)
   N-acetylglucosamine kinase (EC 2.7.1.59): Rattus norvegicus Nagk (P81799)
   inhibitors (-): N-Acetyl-D-glucosamine
98. H+ + NADPH + 4-Hydroxyphenylglycolaldehyde <-> NADP+ + 4-Hydroxyphenylethyl alcohol
   aldehyde reductase (EC 1.1.1.21): Homo sapiens AKR1B1 (P15121)
   alcohol dehydrogenase (NADP+) (EC 1.1.1.2): Bos taurus AKR1A1 (Q3ZCJ2); Sus scrofa AKR1A1 (P50578)
99. NAD+ + H2O + p-(dimethylamino)benzaldehyde <-> NADH + H+ + p-(dimethylamino)benzoate
   aldehyde dehydrogenase (NAD+) (EC 1.2.1.3): Homo sapiens ALDH2 (P05091)
100. D-Glyceraldehyde 3-phosphate + Phosphate + Nicotinamide hypoxanthine dinucleotide <-> Glycerate 1,3-bisphosphate + H+ + Deamino-NADH
   glyceraldehyde-3-phosphate dehydrogenase (phosphorylating) (EC 1.2.1.12): Homo sapiens GAPDH (P04406); Oryctolagus cuniculus GAPDH (P46406)
101. NAD+ + H2O + Salicylaldehyde <-> NADH + H+ + Salicylate
   aldehyde dehydrogenase (NAD+) (EC 1.2.1.3): Homo sapiens ALDH2 (P05091)
102. NADP+ + L-Arabitol <-> H+ + NADPH + L-Arabinose
   alcohol dehydrogenase (NADP+) (EC 1.1.1.2): Mus musculus; Sus scrofa AKR1A1 (P50578)
   aldehyde reductase (EC 1.1.1.21): Candida intermedia; Oryctolagus cuniculus AKR1B1 (P15122)
   With NAD(+) or NADP(+) as acceptor (EC 1.1.1): Pyricularia oryzae; Trichoderma reesei xyl1 (Q876L8)
103. D-Glyceraldehyde 3-phosphate + NAD+ + Arsenate <-> NADH + H+ + 3-Phospho-D-glyceroyl arsenate
   glyceraldehyde-3-phosphate dehydrogenase (NADP+) (EC 1.2.1.9): Pisum sativum GAPN (P81406)
   glyceraldehyde-3-phosphate dehydrogenase (phosphorylating) (EC 1.2.1.12): Homo sapiens GAPDH (P04406); Streptococcus mutans gapC (Q8DVV3); Thermotoga maritima gap (P17721)
   glyceraldehyde-3-phosphate dehydrogenase (NAD(P)+) (phosphorylating) (EC 1.2.1.59): Methanothermus fervidus
   inhibitors (-): 3',5'-Cyclic AMP; ATP; Fructose 1,6-bisphosphate; Sedoheptulose 1,7-bisphosphate
104. H+ + NADPH + Pyridine-3-aldehyde <-> NADP+ + 3-Pyridinemethanol
   alcohol dehydrogenase (NADP+) (EC 1.1.1.2): Homo sapiens AKR1A1 (P14550); Mus musculus Akr1a1 (Q9JII6)
   carbonyl reductase (NADPH) (EC 1.1.1.184): Cavia porcellus; Mus musculus Cbr2 (P08074); Oryctolagus cuniculus
   20alpha-hydroxysteroid dehydrogenase (EC 1.1.1.149): Tetrahymena pyriformis P35430
   3alpha-hydroxysteroid dehydrogenase (A-specific) (EC 1.1.1.213): Homo sapiens AKR1C2 (P52895)
   3alpha-hydroxysteroid dehydrogenase (B-specific) (EC 1.1.1.50): Homo sapiens AKR1C4 (P17516)
   With NAD(+) or NADP(+) as acceptor (EC 1.1.1): Mus musculus Akr1c21 (Q91WR5)
   trans-1,2-dihydrobenzene-1,2-diol dehydrogenase (EC 1.3.1.20): Canis familiaris DHDH (Q9TV68)
   glucuronate reductase (EC 1.1.1.19): Homo sapiens
   aldehyde reductase (EC 1.1.1.21): Homo sapiens AKR1B10 (O60218), AKR1B1 (P15121); Oryctolagus cuniculus
   pyridoxine 4-dehydrogenase (EC 1.1.1.65): Schizosaccharomyces pombe
105. NAD+ + sn-Glycerol 3-phosphate <-> Glycerone phosphate + NADH + H+
   glycerol-3-phosphate dehydrogenase (NAD+) (EC 1.1.1.8): Arabidopsis thaliana GLY1 (Q949Q0); Chlamydomonas reinhardtii CHLRE_12g511150v5 (A8IKS4); Eidolon helvum; Homo sapiens GPD1 (P21695); Leishmania mexicana GPD (P90551); Mus musculus Gpd1 (P13707); Oryctolagus cuniculus GPD1 (P08507); Plasmodium falciparum; Trypanosoma brucei Tb08.28L1.740;Tb927.8.3530 (Q57YW0); Ustilago maydis
   glycerol-3-phosphate dehydrogenase (EC 1.1.5.3): Saccharomyces cerevisiae GUT2 (P32191)
   inhibitors (-): Agaricic acid; Melarsen oxide; NaCl; Phosphate; Suramin
106. H2O + sn-Glycerol 3-phosphate <-> Phosphate + Glycerol
   acid phosphatase (EC 3.1.3.2): Solanum lycopersicum P83379
   enzyme (EC ): Plasmodium falciparum
107. NAD+ + H2O + 2,4-Dinitrobenzaldehyde <-> NADH + H+ + 2,4-Dinitrobenzoate
   aldehyde dehydrogenase (NAD+) (EC 1.2.1.3): Homo sapiens ALDH2 (P05091)
108. NAD+ + H2O + Fluorene-2-carboxaldehyde <-> NADH + H+ + Fluorene-2-carboxylate
   aldehyde dehydrogenase (NAD+) (EC 1.2.1.3): Homo sapiens
109. NAD+ + H2O + 2-Naphthaldehyde <-> NADH + H+ + 2-Naphthoic acid
   aldehyde dehydrogenase (NAD+) (EC 1.2.1.3): Homo sapiens ALDH2 (P05091)
110. H2O + 4-Nitrophenyl beta-D-glucopyranoside 6-phosphate <-> D-Glucose 6-phosphate + p-Nitrophenol
   6-phospho-beta-galactosidase (EC 3.2.1.85): Lactobacillus casei; Lactococcus lactis subsp. lactis lacG (P11546); Staphylococcus aureus
   6-phospho-beta-glucosidase (EC 3.2.1.86): Escherichia coli chbF (P17411); Thermotoga maritima bglT (Q9X108)
   activators (+): Mn2+; NAD+
   cofactors: Mn2+; NAD+
111. Glycerate 3-phosphate + dCTP <-> Glycerate 1,3-bisphosphate + dCDP
   phosphoglycerate kinase (EC 2.7.2.3): Homo sapiens PGK1 (P00558)
112. H+ + NADPH + D-Galactose <-> NADP+ + Galactitol
   aldehyde reductase (EC 1.1.1.21): Bos taurus AKR1B1 (P16116); Candida intermedia; Cryptococcus flavus; Homo sapiens AKR1B10 (O60218), AKR1B1 (P15121); Oryctolagus cuniculus AKR1B1 (P15122)
   alcohol dehydrogenase (NADP+) (EC 1.1.1.2): Homo sapiens AKR1A1 (P14550); Mus musculus
   glucuronate reductase (EC 1.1.1.19): Bos taurus; Homo sapiens
   With NAD(+) or NADP(+) as acceptor (EC 1.1.1): Trichoderma reesei xyl1 (Q876L8)
113. NAD+ + H2O + Glyceraldehyde <-> NADH + H+ + Glycerate
   aldehyde dehydrogenase (NAD+) (EC 1.2.1.3): Bos taurus; Homo sapiens ALDH7A1 (P49419); Rattus norvegicus Aldh2 (P11884)
   aminobutyraldehyde dehydrogenase (EC 1.2.1.19): Escherichia coli patD (P77674)
   aldehyde dehydrogenase [NAD(P)+] (EC 1.2.1.5): Saccharomyces cerevisiae
   inhibitors (-): alpha-Cyanocinnamate
114. H+ + NADPH + Glyceraldehyde <-> NADP+ + Glycerol
   L-xylulose reductase (EC 1.1.1.10): Cavia porcellus DCXR (Q920N9); Homo sapiens DCXR (Q7Z4W1); Mesocricetus auratus DCXR (Q91XV4); Mus musculus Dcxr (Q91X52); Rattus norvegicus Dcxr (Q920P0)
   aldehyde reductase (EC 1.1.1.21): Bos taurus; Candida intermedia; Homo sapiens AKR1B10 (O60218), AKR1B1 (P15121); Oryctolagus cuniculus; Rattus norvegicus Akr1b1 (P07943); Sus scrofa AKR1B1 (P80276)
   alcohol dehydrogenase (NADP+) (EC 1.1.1.2): Homo sapiens AKR1A1 (P14550); Rattus norvegicus Akr1a1 (P51635); Sus scrofa AKR1A1 (P50578)
   With NAD(+) or NADP(+) as acceptor (EC 1.1.1): Arabidopsis thaliana AKR4C8 (O80944), AKR4C9 (Q0PGJ6); Bacillus subtilis iolS (P46336), yhdN (P80874); Bombyx mori akr2e (H9JTG9); Drosophila melanogaster Ar3 (Q9Y112); Escherichia coli ydjG (P77256); Rhizobium meliloti SMa1410 (Q92YU2); Schizosaccharomyces pombe SPAC19G12.09 (O13848); Thermotoga maritima TM_1743 (Q9X265)
   prostaglandin-F synthase (EC 1.1.1.188): Bos taurus AKR1C3 (P52897)
   alcohol dehydrogenase (EC 1.1.1.1): Pyrococcus furiosus adhA (O73949)
   glucuronate reductase (EC 1.1.1.19): Homo sapiens
   D-galacturonate reductase (EC 1.1.1.365): Trichoderma reesei gar1 (Q3ZFI7)
   D/L-glyceraldehyde reductase (EC 1.1.1.372): Homo sapiens AKR1B1 (P15121)
   carbonyl reductase (NADPH) (EC 1.1.1.184): Oryctolagus cuniculus
   inhibitors (-): Adipate; Alrestatin; Citrate; Curcumin; Dimethylsuccinic acid; Epalrestat; FK366; Glutarate; Imirestat; M79175; Malonate; Pimelate; Sorbinil; Statil; Suberic acid; Succinate; Tetramethyleneglutaric acid; Tolrestat; Zopolrestat; p-Hydroxymercuribenzoate
   cofactors: Ammonium sulfate
115. NADH + H+ + Glyceraldehyde <-> NAD+ + Glycerol
   aldehyde reductase (EC 1.1.1.21): Candida intermedia; Candida tenuis; Homo sapiens; Sus scrofa AKR1B1 (P80276)
   1,3-propanediol dehydrogenase (EC 1.1.1.202): Clostridium butyricum dhaT (Q8GEZ6)
   alcohol dehydrogenase (NADP+) (EC 1.1.1.2): Homo sapiens AKR1A1 (P14550)
   With NAD(+) or NADP(+) as acceptor (EC 1.1.1): Escherichia coli ydjG (P77256); Thermotoga maritima TM_1743 (Q9X265)
116. Diphosphate + Fructose 6-phosphate <-> Phosphate + Fructose 1,6-bisphosphate
   diphosphate---fructose-6-phosphate 1-phosphotransferase (EC 2.7.1.90): Amycolatopsis methanolica pfp (Q59126); Borrelia burgdorferi; Entamoeba histolytica EHI_000730 (C4LZC2)
   activators (+): Mg2+
   cofactors: Mg2+
117. Glycerate 1,3-bisphosphate + L-ddCDP <-> Glycerate 3-phosphate + L-ddCTP
   phosphoglycerate kinase (EC 2.7.2.3): Homo sapiens PGK1 (P00558)
118. 4-Deoxy-4-fluoro-D-glucose 6-phosphate <-> 4-Deoxy-4-fluoro-D-fructose 6-phosphate
   glucose-6-phosphate isomerase (EC 5.3.1.9): Saccharomyces cerevisiae PGI1 (P12709)
119. D-Fructose 1-phosphate <-> Glycerone phosphate + D-Glyceraldehyde
   fructose-bisphosphate aldolase (EC 4.1.2.13): Ceratitis capitata; Drosophila melanogaster; Escherichia coli; Helix pomatia; Homo sapiens ALDOA (P04075), ALDOB (P05062), ALDOC (P09972); Lampetra japonica P53445, P53446; Micrococcus aerogenes; Oryctolagus cuniculus ALDOA (P00883), ALDOB (P79226); Pisum sativum P46256, P46257, Q01516, Q01517; Pyrococcus furiosus fba (P58314); Rattus norvegicus Aldob (P00884), Aldoa (P05065), Aldoc (P09117); Ricinus communis; Spinacia oleracea P16096, P29356; Staphylococcus aureus; Thermococcus kodakaraensis fba (Q8J308); Thermoproteus tenax fba (P58315); Triticum aestivum ald (Q8VWM9); Trypanosoma brucei Tb10.70.1370 (Q38B42); Zea mays P08440
   activators (+): Citrate
   inhibitors (-): ATP
120. NAD+ + H2O + 3-Pyridinecarboxaldehyde <-> NADH + H+ + Nicotinate
   aldehyde dehydrogenase (NAD+) (EC 1.2.1.3): Homo sapiens ALDH2 (P05091)
121. Glycerate 3-phosphate + ddCTP <-> Glycerate 1,3-bisphosphate + ddCDP
   phosphoglycerate kinase (EC 2.7.2.3): Homo sapiens PGK1 (P00558)
122. Glucose 1-phosphate <-> Glucose 6-phosphate
   phosphoglucomutase (EC 5.4.2.2): Homo sapiens PGM1 (P36871), PGM2L1 (Q6PCE3), PGM2 (Q96G03); Saccharomyces cerevisiae; Triticum aestivum PGM (Q8VX48)
   activators (+): Glucose 1,6-bisphosphate
   inhibitors (-): 2,3-Bisphosphoglycerate; Fructose bisphosphate; Fructose-1,6-bisphosphatase
   cofactors: Glucose 1,6-bisphosphate; Mg2+
123. NAD+ + H2O + Decanal <-> NADH + H+ + Decanoate
   long-chain-aldehyde dehydrogenase (EC 1.2.1.48): Homo sapiens
   aldehyde dehydrogenase (NAD+) (EC 1.2.1.3): Homo sapiens ALDH2 (P05091); Rattus norvegicus
   aldehyde dehydrogenase [NAD(P)+] (EC 1.2.1.5): Mus musculus Aldh1a3 (Q9JHW9); Rattus norvegicus
124. NAD+ + H2O + 6-Methoxy-2-quinolinone-4-carboxaldehyde <-> NADH + H+ + 6-Methoxy-2-quinolinone-4-carboxylate
   aldehyde dehydrogenase (NAD+) (EC 1.2.1.3): Homo sapiens ALDH2 (P05091)
125. H+ + NADPH + Butanal <-> NADP+ + 1-Butanol
   With NAD(+) or NADP(+) as acceptor (EC 1.1.1): Arabidopsis thaliana AKR4C9 (Q0PGJ6), ChlADR1 (Q9FZ42), ChlADR2 (Q9SQR2), SDR2b (Q9ZUH5); Bacillus subtilis yhdN (P80874); Mus musculus Akr1c21 (Q91WR5)
   alcohol dehydrogenase (NADP+) (EC 1.1.1.2): Clostridium acetobutylicum; Escherichia coli yqhD (Q46856); Gallus gallus; Homo sapiens AKR1A1 (P14550); Mus musculus Akr1a1 (Q9JII6); Mycobacterium bovis adhC (P0A4X1); Mycobacterium smegmatis adhc1 (P0CH36); Saccharomyces cerevisiae; Sus scrofa AKR1A1 (P50578)
   prostaglandin-F synthase (EC 1.1.1.188): Bos taurus AKR1C3 (P52897)
   alcohol dehydrogenase (EC 1.1.1.1): Pyrococcus furiosus adhA (O73949)
   aldehyde reductase (EC 1.1.1.21): Candida intermedia; Cryptococcus flavus
126. ATP + N-Acetyl-D-glucosamine <-> ADP + N-Acetyl-D-glucosamine 6-phosphate
   glucokinase (EC 2.7.1.2): Aeropyrum pernix glk (Q9YA47)
   N-acetylglucosamine kinase (EC 2.7.1.59): Candida albicans HXK1 (Q59RW5); Escherichia coli nagK (P75959); Homo sapiens NAGK (Q9UJ70); Mus musculus Nagk (Q9QZ08); Rattus norvegicus Nagk (P81799); Shewanella sp. agaK (A0KYQ6); Streptococcus pyogenes
   hexokinase (EC 2.7.1.1): Bacteroides fragilis Q64YW5; Oryctolagus cuniculus; Sulfolobus tokodaii ST2354 (Q96Y14)
127. NAD+ + H2O + Formaldehyde <-> NADH + H+ + Formate
   aldehyde dehydrogenase (NAD+) (EC 1.2.1.3): Equus caballus ALDH2 (P12762); Homo sapiens ALDH1A1 (P00352), ALDH2 (P05091), ALDH9A1 (P49189); Mesocricetus auratus ALDH2 (P81178); Mus musculus; Rattus norvegicus Aldh2 (P11884), Aldh1a1 (P51647)
   aminobutyraldehyde dehydrogenase (EC 1.2.1.19): Escherichia coli patD (P77674)
   aldehyde dehydrogenase [NAD(P)+] (EC 1.2.1.5): Saccharomyces cerevisiae
   inhibitors (-): 7-O-(2,3-Dihydroxypropyl)-daidzein; 7-O-2-(1,3-Dioxanyl)ethyl-daidzein; 7-O-4-Bromobutyl-daidzein; 7-O-4-Bromohexyl-daidzein; 7-O-Allyl-daidzein; 7-O-Ethyl-daidzein; 7-O-omega-Bromopropyl-daidzein; Daidzein-7-O-[omega-carboxydecyl] ether; Daidzin; Deczein; Diethyl maleate; Hepzein; Hexzein; Ononin; Phorone
128. NAD+ + H2O + 2-quinolinone-4-carboxaldehyde <-> NADH + H+ + 2-quinolinone-4-carboxylate
   aldehyde dehydrogenase (NAD+) (EC 1.2.1.3): Homo sapiens ALDH2 (P05091)
129. NAD+ + H2O + 6-(dimethylamino)-2-naphthaldehyde <-> NADH + H+ + 6-(dimethylamino)-2-naphthoate
   aldehyde dehydrogenase (NAD+) (EC 1.2.1.3): Homo sapiens ALDH2 (P05091)
130. alpha-D-Glucose + (Phosphate)n <-> alpha-D-Glucose 6-phosphate + (Phosphate)n
131. ATP + alpha-D-Glucose <-> alpha-D-Glucose 6-phosphate + ADP
   hexokinase (EC 2.7.1.1): Rattus norvegicus Hk1 (P05708), Hk2 (P27881), Hk3 (P27926); Saccharomyces cerevisiae
   glucokinase (EC 2.7.1.2): Rattus norvegicus; Saccharomyces cerevisiae
132. alpha-D-Glucose <-> beta-D-Glucose
   aldose 1-epimerase (EC 5.1.3.3): Escherichia coli galM (P0A9C3); Homo sapiens GALM (Q96C23); Lactococcus lactis subsp. lactis
133. D-Fructose 1,6-bisphosphate <-> D-Glyceraldehyde 3-phosphate + Glycerone phosphate
   fructose-bisphosphate aldolase (EC 4.1.2.13): Anoxybacillus gonensis fba (A1YZ23); Arabidopsis thaliana FBA6 (Q9SJQ9); Bacillus methanolicus fbaP (I3DTM2), fbaC (I3EBM6); Bacillus subtilis fbaA (P13243); Bos taurus; Bubalus bubalis; Ceratitis capitata; Chara foetida; Cyanophora paradoxa; Cyprinus carpio; Drosophila melanogaster; Edwardsiella ictaluri fba (O52402); Entamoeba histolytica EHI_098570 (C4LXD7); Escherichia coli fbaA (P0AB71), kbaY (P0AB74); Euglena gracilis alp (Q42728), alc (Q42729); Galdieria sulphuraria; Giardia lamblia fba (O97447); Halothece sp. PCC 7418 K9YER0; Helix pomatia; Homo sapiens ALDOA (P04075), ALDOB (P05062), ALDOC (P09972); Lactococcus lactis subsp. cremoris fbaA (A2RN46); Lactococcus lactis subsp. lactis; Lampetra japonica P53445, P53446; Leishmania mexicana ald (Q9U5N6); Magnaporthe grisea 70-15 MGG_00223 (G4NDL4); Methanocaldococcus jannaschii aroA' (Q57843); Micrococcus aerogenes; Mus musculus Aldoc (P05063), Aldoa (P05064); Mycobacterium tuberculosis fba (P9WQA3); Oryctolagus cuniculus ALDOA (P00883), ALDOB (P79226); Pagrus major; Pisum sativum P46256, P46257, Q01516, Q01517; Plasmodium falciparum FBPA (P14223); Pyrococcus furiosus fba (P58314); Rattus norvegicus Aldoa (P05065), Aldoc (P09117); Ricinus communis; Saccharomyces cerevisiae FBA1 (P14540); Scomber japonicus; Spermophilus lateralis; Spinacia oleracea P16096, P29356; Staphylococcus aureus; Sulfolobus solfataricus fbp (Q980K6); Sus scrofa; Synechocystis sp.; Thermococcus kodakaraensis fba (Q8J308); Thermoproteus tenax fba (P58315); Thermus aquaticus fba (Q9RHA2); Triticum aestivum ald (Q8VWM9); Trypanosoma brucei ALD (P07752), Tb10.70.1370 (Q38B42); Ustilago maydis; Vigna radiata; Zea mays P08440
   tagatose-bisphosphate aldolase (EC 4.1.2.40): Escherichia coli Q1R438; Lactococcus lactis subsp. cremoris Q02VC1
   activators (+): Citrate; Co2+; Mg2+
   inhibitors (-): 1-Hydroxy-2-naphthaldehyde 6-phosphate; 2,5-Anhydro-D-glucitol 1,6-bisphosphate; ADP; AMP; ATP; Ca2+; D-Fructose 2,6-bisphosphate; D-Tagatose 1,6-bisphosphate; Diphosphate; Erythrose-4-phosphate; Ethylenediaminetetraacetic acid; Magnesium chloride; Naphthyl 2,6-bisphosphate; Oxidized glutathione; Phosphate; Phosphoglycoloamidoxime; Phosphoglycolohydrazide; Phosphoglycolohydroxamate; Phosphoglycolosulfamate
   cofactors: Co2+; Zn2+
134. H2O + D-Fructose 1,6-bisphosphate <-> Phosphate + D-Fructose 6-phosphate
   fructose-bisphosphatase (EC 3.1.3.11): Bacillus subtilis fbp (Q45597); Blastocladiella emersonii; Bos taurus FBP2 (Q2KJJ9), FBP1 (Q3SZB7); Escherichia coli fbp (P0A993); Homo sapiens FBP2 (O00757), FBP1 (P09467); Malus domestica; Oncorhynchus mykiss Q90Z73; Oryctolagus cuniculus FBP1 (P00637), FBP2 (Q9N0J6); Pisum sativum Q8RW99; Rattus norvegicus Fbp1 (P19112), Fbp2 (Q9Z1N1); Ricinus communis; Salmo salar; Spinacia oleracea P14766, P22418; Sus scrofa FBP1 (P00636)
   3'(2'),5'-bisphosphate nucleotidase (EC 3.1.3.7): Mycobacterium tuberculosis cysQ (P9WKJ1)
   activators (+): 1,4-Dithiothreitol; Hg2+; Mg2+; Mn2+; Phosphenolpyruvate; Phosphoenolpyruvate
   inhibitors (-): ADP; AMP; Ca2+; Cd2+; D-Fructose 2,6-bisphosphate; Fructose 2,6-bisphosphate; Trinitrophenyl-AMP; UDP; beta-D-Fructose 2,6-bisphosphate
   cofactors: Mg2+
135. D-Glucose 6-phosphate <-> D-Fructose 6-phosphate
   glucose-6-phosphate isomerase (EC 5.3.1.9): Aeropyrum pernix pgi/pmi (Q9YE01); Archaeoglobus fulgidus; Aspergillus niger pgiA (Q874Q4); Bacillus caldotenax; Bos taurus GPI (Q3ZBD7); Conger conger; Daphnia magna; Entamoeba histolytica C4M7X4; Escherichia coli pgi (P0A6T1); Fundulus heteroclitus; Geobacillus stearothermophilus pgi1 (P13375), pgi2 (P13376); Homo sapiens GPI (P06744); Ictalurus punctatus; Lactobacillus casei; Lactococcus lactis subsp. lactis; Methanocaldococcus jannaschii pgi (Q59000); Methanosarcina mazei; Mus musculus Gpi (P06745); Mycobacterium tuberculosis pgi (A5U0Y6), pgi (P9WN69); Oryctolagus cuniculus GPI (Q9N1E2); Pisum sativum; Plasmodium falciparum GGI.R1 (P18240); Pyrobaculum aerophilum pgi/pmi (Q8ZWV0); Pyrococcus furiosus pgiA (P83194); Rattus norvegicus Gpi (Q6P6V0); Rhizobium meliloti pgiA1 (Q92MQ8); Saccharomyces cerevisiae PGI1 (P12709); Salmonella typhimurium; Spinacia oleracea; Thermococcus litoralis; Thermoplasma acidophilum Ta1419 (Q9HIC2); Trypanosoma brucei PGI (P13377); Trypanosoma cruzi; Ustilago maydis
   activators (+): Mg2+
   inhibitors (-): 1-Deoxy-D-fructose 6-phosphate; 2-Deoxy-2-fluoro-D-glucose 6-phosphate; 2-Deoxy-D-arabino-hexose 6-phosphate; 4-Phospho-D-erythronate; 5-Phospho-D-arabinonohydroxamic acid; 5-Phosphoarabinonate; 6-Phospho-D-gluconate; 6-Phosphogluconate; ADP; AMP; ATP; Arsenate; D-Arabinose 5-phosphate; D-Erythritol 4-phosphate; D-Erythrose 4-phosphate; D-Fructose 2,6-bisphosphate; D-Glucosamine 6-phosphate; D-Sorbitol 6-phosphate; Dimethylglyoxal; Erythrose-4-phosphate; Ethylenediaminetetraacetic acid; Glycerate 3-phosphate; Melarsen oxide; Phenylglyoxal; Phosphate; Phosphoenolpyruvate; Pyridoxal phosphate; Ribose 5-phosphate; Ribulose 5-phosphate; Sorbitol 6-phosphate; Suramin
   cofactors: Fe2+; Mn2+; Ni2+; Zn2+
136. H2O + D-Glucose 6-phosphate <-> Phosphate + D-Glucose
   glucose-6-phosphatase (EC 3.1.3.9): Cavia porcellus Q8K3T9; Homo sapiens G6PC1 (P35575), G6PC3 (Q9BUM1); Rattus norvegicus G6pc1 (P43428)
   inositol-phosphate phosphatase (EC 3.1.3.25): Homo sapiens IMPA1 (P29218)
   acid phosphatase (EC 3.1.3.2): Lactococcus lactis subsp. lactis; Lupinus luteus
   inhibitors (-): Vanadate
   cofactors: Mg2+
137. alpha-D-Glucose 6-phosphate <-> beta-D-Fructose 6-phosphate
   glucose-6-phosphate isomerase (EC 5.3.1.9): Rattus norvegicus; Saccharomyces cerevisiae
138. alpha-D-Glucose 6-phosphate <-> beta-D-Glucose 6-phosphate
   glucose-6-phosphate 1-epimerase (EC 5.1.3.15): Saccharomyces cerevisiae PGI1 (P12709)
   enzyme (EC ): Saccharomyces cerevisiae
139. 2 alpha-D-Glucose 6-phosphate + ATP <-> ADP + alpha,alpha-Trehalose
   enzyme (EC ): Saccharomyces cerevisiae
140. alpha-D-Glucose 6-phosphate + H2O <-> Phosphate + alpha-D-Glucose
141. alpha-D-Glucose 6-phosphate + ATP <-> ADP + Glycogen
   enzyme (EC ): Saccharomyces cerevisiae
142. H2O + Arbutin 6-phosphate <-> beta-D-Glucose 6-phosphate + Hydroquinone
   6-phospho-beta-glucosidase (EC 3.2.1.86): Escherichia coli chbF (P17411)
   cofactors: Mn2+; NAD+
143. H2O + Salicin 6-phosphate <-> beta-D-Glucose 6-phosphate + Salicyl alcohol
   6-phospho-beta-glucosidase (EC 3.2.1.86): Escherichia coli chbF (P17411)
   cofactors: Mn2+; NAD+
144. Glycerate 3-phosphate + ATP <-> Glycerate 1,3-bisphosphate + ADP
   phosphoglycerate kinase (GTP) (EC 2.7.2.10): Entamoeba histolytica
   phosphoglycerate kinase (EC 2.7.2.3): Arthrospira platensis; Fasciola hepatica Q45UT3; Geobacillus stearothermophilus pgk (P18912); Hippoglossus hippoglossus; Hippoglossus stenolepis; Homo sapiens PGK1 (P00558); Mus musculus Pgk2 (P09041), Pgk1 (P09411); Oryctolagus cuniculus; Pseudomonas sp. pgk (Q9RBS3); Rattus norvegicus Pgk1 (P16617); Saccharomyces cerevisiae PGK1 (P00560); Spinacia oleracea P29409; Sus scrofa PGK1 (Q7SIB7); Thermoanaerobacterium sp.; Trypanosoma brucei P07377, P08893; Ustilago maydis UMAG_04871 (A0A0D1DSH4); Zymomonas mobilis
   inhibitors (-): (R)-ATP-beta-S; 2-Hydroxy-3-arsonopropionate; 2-Hydroxy-3-phosphonopropionate; 2-Phosphoglycolate; 4-Amino-6-fluoromethyl-1,3-benzenedisulfonamide; 4-Amino-6-heptafluoropropyl-1,3-benzenedisulfonamide; 4-Amino-6-pentafluoroethyl-1,3-benzenedisulfonamide; 4-Amino-6-trichloroethenyl-1,3-benzenedisulfonamide; AMP; Adenine; Adenosine; Chloraminophenamide; CrATP; Diiodosalicylate; Glycerate; Iodosalicylate; Lanthanide; Malonate; N-ethyl 5-phenylisoxazolium 3'-sulfonate; Salicylate; sn-Glycerol 1-phosphate
   cofactors: Ca2+; Mg2+; Mn2+; Zn2+
145. Pyruvate + NADP+ + Coenzyme A <-> H+ + NADPH + CO2 + Acetyl-CoA
146. Pyruvate <-> Pyruvate
   enzyme (EC ): Homo sapiens SLC16A7 (O60669), SLC16A1 (P53985); Mus musculus Slc16a1 (P53986); Plasmodium falciparum; Rattus norvegicus Slc16a1 (P53987); Rhizobium leguminosarum mctP (Q1M7A2)
147. Pyruvate + ATP + H2O <-> Phosphoenolpyruvate + Phosphate + AMP
   pyruvate kinase (EC 2.7.1.40): Oncorhynchus mykiss PK (Q98TA0)
   pyruvate, water dikinase (EC 2.7.9.2): Escherichia coli ppsA (P23538); Pyrococcus furiosus ppsA (P42850)
   cofactors: Mg2+; Mn2+
148. Pyruvate + ATP <-> Phosphoenolpyruvate + ADP
   pyruvate kinase (EC 2.7.1.40): Amycolatopsis methanolica A0A076MW80; Arabidopsis thaliana PKP3 (Q93Z53), PKP2 (Q9FLW9), PKP1 (Q9LIK0); Bos taurus PKM (B3IVN4), PKLR (Q1JPG7); Brassica napus; Canis familiaris; Chlamydia trachomatis pyk (B0B7Q0); Columba livia; Coprinopsis lagopus; Corynebacterium glutamicum pyk (Q46078); Cupriavidus necator; Escherichia coli pykF (P0AD61); Homo sapiens PKM (P14618), PKLR (P30613); Lactococcus lactis subsp. cremoris pyk (A2RKA3); Lactococcus lactis subsp. lactis pyk (Q07637); Mucor rouxii; Mus musculus Pkm (P52480), Pklr (P53657); Mustela vison; Oryctolagus cuniculus PKM (P11974); Plasmodium falciparum; Rattus norvegicus Pklr (B1WBN9), Pkm (P11980), Pklr (P12928); Ricinus communis Q43117; Saccharomyces cerevisiae CDC19 (P00549), PCK1 (P10963), PYK2 (P52489); Saccharomyces pastorianus; Schistosoma mansoni; Spinacia oleracea; Streptococcus mutans; Streptococcus sanguis; Synechococcus elongatus; Toxoplasma gondii; Trachemys scripta; Trichomonas vaginalis TVAG_015950 (A2DP65), TVAG_373720 (A2FQR3); Trypanosoma brucei PYK1 (P30615), PYK2 (P30616); Trypanosoma cruzi; Ustilago maydis UMAG_00157 (A0A0D1E735); Zapus hudsonius; Zymomonas mobilis ZMO0152 (Q5NR78)
   activators (+): 2,3-Bisphosphoglycerate; 2-(2-Cyanoethenyl)-3-(1-pyrrolyl)-4,6-dimethylthieno[2,3-b]pyridine; 2-Deoxy-D-glucose 6-phosphate; 2-Deoxy-D-ribose 5-phosphate; 2-Hydroxy-5-(pyrimidine-4-yl)-6-[4-(trifluoromethyl)phenyl]-3-pyridinecarbonitrile; 5-Phospho-alpha-D-ribose 1-diphosphate; 6-Phosphogluconate; AMP; Aspartate; Citrate; Co2+; D-Arabinose 5-phosphate; D-Erythrose 4-phosphate; D-Fructose 1,6-bisphosphate; D-Fructose 6-phosphate; D-Galactose 6-phosphate; D-Glucosamine 6-phosphate; D-Glucose 6-phosphate; D-Mannose 6-phosphate; D-Ribose 1,5-bisphosphate; D-Ribose 5-phosphate; D-Ribulose 5-phosphate; D-Sedoheptulose 1,7-bisphosphate; D-Sedoheptulose 7-phosphate; D-Tagatose 1,6-bisphosphate; D-Tagatose 6-phosphate; D-Xylulose 5-phosphate; FDP; Fructose 1,6-bisphosphate; Fructose 1-phosphate; Fructose 2,6-bisphosphate; Fructose 6-phosphate; Glucose 1,6-bisphosphate; Glucose 1-phosphate; Glucose 6-phosphate; Glyceraldehyde 3-phosphate; Glycerate 3-phosphate; Glycerone phosphate; L-Aspartate; Mg2+; Mn2+; Phosphate; Ribose 5-phosphate; Ribulose 1,5-bisphosphate; alpha-Glycerol phosphate
   inhibitors (-): (E)-3-Cyanophosphoenolpyruvate; (E)-Phosphoenol-2-ketobutyrate; (Z)-Phosphoenol-2-ketobutyrate; 1-Hydroxycyclopropane carboxylic acid; 2,3-Bisphosphoglycerate; 2-Oxoglutarate; 2-Phospho-D-glycerate; 2-Phosphoglycolate; 3'-Isopropyl-3,5-diiodo-L-thyronine; 3,3'5-Triiodothyropropionic acid; AMP; Alanine; Ba2+; Ca2+; Chloroquine; Citrate; CrATP; Cu2+; D-Phospholactate; Diphosphate; Fructose 1,6-bisphosphate; GTP; Glutamate; Glycerate 3-phosphate; Hycanthone; Isocitrate; L-Alanine; L-Glutamate; L-Phenylalanine; L-Phospholactate; L-Thyroxine; Malate; Maleate; Mg2+; NaCl; Ni2+; Oxalate; Phenethylbiguanide; Phenylalanine; Phosphate; Potassium sulfate; Quercetin; Rutin; Triiodothyronine; Tromethamine; Zn2+
   cofactors: Co2+; Fructose 1,6-bisphosphate; Glucose 6-phosphate; K+; Mg2+; Mn2+; NH4+
149. Pyruvate + NAD+ + Coenzyme A <-> NADH + H+ + CO2 + Acetyl-CoA
   dihydrolipoyl dehydrogenase (EC 1.2.4.2 2.3.1.61 1.8.1.4): Azotobacter vinelandii P18925, sucA (P20707), sucB (P20708)
   dihydrolipoyl dehydrogenase (EC 1.2.4.1 2.3.1.12 1.8.1.4): Bos taurus DLD (F1N206); Corynebacterium glutamicum; Enterococcus faecalis lpdA (Q835M1), aceF (Q835M2), pdhB (Q835M3), pdhA (Q835M4); Escherichia coli aceF (P06959), lpdA (P0A9P0), aceE (P0AFG8); Homo sapiens; Lactococcus lactis subsp. lactis; Mycobacterium tuberculosis lpdC (P9WHH9), dlaT (P9WIS7), aceE (P9WIS9); Solanum tuberosum; Sus scrofa DLD (P09623), PDHA1 (P29804)
   pyruvate dehydrogenase (acetyl-transferring) (EC 1.2.4.1): Escherichia coli aceE (P0AFG8); Homo sapiens PDHA1 (P08559), PDHB (P11177); Mycobacterium bovis; Mycobacterium smegmatis; Mycobacterium tuberculosis; Pisum sativum P52902, P52904; Scheffersomyces stipitis; Solanum tuberosum P52903, P81419
   dihydrolipoyllysine-residue (2-methylpropanoyl)transferase (EC 1.2.4.4 2.3.1.168): Bos taurus BCKDHA (P11178), DBT (P11181), BCKDHB (P21839); Oryctolagus cuniculus
   dihydrolipoyl dehydrogenase (EC 1.2.4.4 2.3.1.168 1.8.1.4): Homo sapiens; Rattus norvegicus Bckdha (P11960), Bckdhb (P35738), Dld (Q6P6R2), Dbt (Q99PU6)
   inhibitors (-): 3-Methyl-2-oxopentanoate; Thiamine 2-thiazolone diphosphate; Thiamine 2-thiothiazolone diphosphate; alpha-Ketovaline
   cofactors: Ca2+; Mg2+; Thiamine diphosphate
150. Pyruvate <-> CO2 + Acetaldehyde
   pyruvate decarboxylase (EC 4.1.1.1): Acetobacter pasteurianus pdc (Q8L388); Oryza sativa PDC2 (A2XFI3); Saccharomyces cerevisiae PDC1 (P06169), PDC5 (P16467), PDC6 (P26263); Sarcina ventriculi ipdC_2 (Q93EN4); Scheffersomyces stipitis; Triticum aestivum; Zea mays; Zymobacter palmae pdc (Q8KTX6); Zymomonas mobilis pdc (P06672)
   indolepyruvate decarboxylase (EC 4.1.1.74): Enterobacter cloacae ipdC (P23234)
   benzoylformate decarboxylase (EC 4.1.1.7): Pseudomonas putida mdlC (P20906)
   phosphonopyruvate decarboxylase (EC 4.1.1.82): Bacteroides fragilis
   activators (+): ADP; ATP; Mg2+
   inhibitors (-): 2-p-Toluidinonaphthalene-6-sulfonate; AMP; Cl-; K+; Phosphate
   cofactors: Mg2+; Thiamine diphosphate
151. Pyruvate + ATP + Phosphate <-> Phosphoenolpyruvate + Diphosphate + AMP
   pyruvate, phosphate dikinase (EC 2.7.9.1): Arabidopsis thaliana PPDK (O23404); Clostridium symbiosum ppdK (P22983); Entamoeba histolytica PPDK (P37213); Flaveria bidentis Q39735; Flaveria brownii PPDK (Q39734); Miscanthus x giganteus C4ppdk1 (Q7XJK1); Saccharum hybrid; Triticum aestivum Q7XYB5; Zea mays PPDK1 (P11155)
   activators (+): K+; Mg2+; NH4+
   cofactors: Mg2+; NH4+
152. Pyruvate + GTP <-> Phosphoenolpyruvate + GDP
   pyruvate kinase (EC 2.7.1.40): Chlamydia trachomatis pyk (B0B7Q0); Corynebacterium glutamicum pyk (Q46078); Escherichia coli pykF (P0AD61); Lactococcus lactis subsp. lactis pyk (Q07637); Oryctolagus cuniculus PKM (P11974); Spinacia oleracea; Streptococcus mutans; Streptococcus sanguis; Synechococcus elongatus
   activators (+): Fructose 1,6-bisphosphate; Glucose 6-phosphate
   cofactors: K+; Mg2+
153. ATP + D-Fructose 6-phosphate <-> ADP + D-Fructose 2,6-bisphosphate
   6-phosphofructo-2-kinase (EC 2.7.1.105): Escherichia coli; Gallus gallus Q91348; Homo sapiens PFKFB1 (P16118), PFKFB3 (Q16875); Rattus norvegicus Pfkfb1 (P07953), Pfkfb4 (P25114), Pfkfb2 (Q9JJH5); Spinacia oleracea O64983
   6-phosphofructokinase (EC 2.7.1.11): Rattus norvegicus Pfkl (P30835), Pfkm (P47858), Pfkp (P47860)
   activators (+): Mg2+; Phosphate
   inhibitors (-): 2'(3')-O-(N-Methylanthraniloyl)-ATP; 2,5-Anhydro-D-mannitol 6-phosphate; 2-Phospho-D-glycerate; 2-Phosphoglycolate; ADP; AMP; Adenylyl imidodiphosphate; Citrate; D-Arabinose 5-phosphate; D-Ribose 5-phosphate; D-Ribulose 5-phosphate; Diphosphate; Glycerate 3-phosphate; Glycerol 3-phosphate; Glycerone phosphate; Phosphoenolpyruvate; Ribose 5-phosphate; Sorbitol 6-phosphate; sn-Glycerol 3-phosphate
   cofactors: Mg2+; Phosphate
154. ATP + D-Fructose 6-phosphate <-> ADP + D-Fructose 1,6-bisphosphate
   6-phosphofructokinase (EC 2.7.1.11): Aeropyrum pernix APE_0012 (Q9YG89); Amycolatopsis methanolica pfkA (Q8VU09); Aspergillus niger pfkA (P78985); Bacillus licheniformis pfkA (Q65G82); Bacillus macquariensis pfkA (Q59214); Blastocladiella emersonii; Bombus atratus; Bos taurus; Canis familiaris; Chlorocebus sp.; Crassostrea virginica; Desulfurococcus amylolyticus; Dictyostelium discoideum pfkA (P90521); Dunaliella marina; Escherichia coli pfkB (P06999), pfkA (P0A796); Fasciola hepatica; Gallus gallus pfk (Q90YA3); Geobacillus stearothermophilus pfkA (P00512); Homo sapiens PFKM (P08237), PFKL (P17858), PFKP (Q01813); Kluyveromyces lactis PFK1 (Q03215), PFK2 (Q03216); Lactobacillus acidophilus pfkA (Q5FKG6); Lactobacillus casei; Lactobacillus delbrueckii subsp. bulgaricus pfkA (P80019); Lactobacillus plantarum pfkA (Q88VY1); Lactococcus lactis subsp. lactis pfkA (P0DOB6); Leishmania donovani pfk (Q9BIC6); Mus musculus Pfkl (P12382), Pfkm (P47857), Pfkp (Q9WUA3); Musa acuminata; Mustela vison; Mytilus galloprovincialis; Oncorhynchus mykiss; Oryctolagus cuniculus PFKM (P00511); Pichia pastoris PFK3 (A7MAS3), PFK1 (Q8NJU8); Plasmodium falciparum; Pseudomonas doudoroffii; Rattus norvegicus Pfkl (P30835), Pfkm (P47858), Pfkp (P47860); Ricinus communis; Saccharomyces cerevisiae PFK1 (P16861), PFK2 (P16862); Saccharomyces pastorianus; Saccharum officinarum; Schistosoma mansoni PFK (Q27778); Schizosaccharomyces pombe pfk1 (O42938); Selenastrum minutum; Spinacia oleracea PFK (A1XM06); Streptococcus thermophilus pfkA (Q9L9E3); Streptomyces coelicolor pfkA1 (O08333); Sus scrofa; Thermotoga maritima pfkA (Q9WY52); Thermus sp.; Trachemys scripta; Trypanosoma brucei brucei pfk (O15648); Trypanosoma cruzi pfk (Q4E657); Ustilago maydis UMAG_02512 (A0A0D1DZW1); Zapus hudsonius
   activators (+): 3',5'-Cyclic AMP; AMP; Ammonium sulfate; D-Fructose 2,6-bisphosphate; Fructose 2,6-bisphosphate; GDP; K+; KCl; Mg2+; Mn2+; NH4+; NH4Cl; NaCl; Phosphate; Potassium phosphate
   inhibitors (-): 1-Deoxy-D-fructose 6-phosphate; 2,3-Bisphosphoglycerate; 2,5-Anhydro-D-glucitol 6-phosphate; 2-Oxoglutarate; 2-Phospho-D-glycerate; 2-Phosphoglycolate; AMP; ATP; Adenylyl imidodiphosphate; Ammonium sulfate; Arabinose 5-phosphate; Ca2+; Citrate; Cu2+; D-Fructose; D-Fructose 1-phosphate; D-Fructose 2,6-bisphosphate; Diphosphate; Gafrinin; Glycerate 3-phosphate; Griesenin; Hycanthone; Ivalin; KCl; NaCl; Phosphate; Phosphoenolpyruvate; Vermeerin; beta,gamma-Methylene ATP; sn-Glycerol 3-phosphate
   cofactors: K+; Mg2+; Mn2+
155. Glycerate 1,3-bisphosphate + H2O <-> Glycerate 3-phosphate + Phosphate
156. Glycerate 1,3-bisphosphate <-> 2,3-Bisphosphoglycerate
   bisphosphoglycerate mutase (EC 5.4.2.4): Equus caballus; Gallus gallus PGAM1 (Q5ZLN1); Sus scrofa
   activators (+): Glycerate 3-phosphate
   inhibitors (-): Glycerate 3-phosphate
157. NAD+ + H2O + Acetaldehyde <-> NADH + H+ + Acetate
   aldehyde dehydrogenase (NAD+) (EC 1.2.1.3): Bos taurus ALDH2 (P20000); Capra hircus; Equus caballus ALDH2 (P12762); Homo sapiens ALDH1A1 (P00352), ALDH2 (P05091), ADH1A (P07327), ALDH9A1 (P49189); Mus musculus; Rattus norvegicus Aldh1a7 (P13601), Aldh1a1 (P51647)
   aldehyde dehydrogenase [NAD(P)+] (EC 1.2.1.5): Homo sapiens ALDH3A1 (P30838); Rattus norvegicus Aldh3a1 (P11883); Saccharomyces cerevisiae
   long-chain-aldehyde dehydrogenase (EC 1.2.1.48): Homo sapiens
   succinate-semialdehyde dehydrogenase (NAD+) (EC 1.2.1.24): Homo sapiens ALDH5A1 (P51649)
   With NAD(+) or NADP(+) as acceptor (EC 1.2.1): Rattus norvegicus Q7M053
   aminobutyraldehyde dehydrogenase (EC 1.2.1.19): Escherichia coli patD (P77674)
   retinal dehydrogenase (EC 1.2.1.36): Homo sapiens ALDH1A1 (P00352)
   L-aminoadipate-semialdehyde dehydrogenase (EC 1.2.1.31): Ctenopharyngodon idella aldh7a1 (P84463)
   enzyme (EC ): Saccharomyces cerevisiae
   fluoroacetaldehyde dehydrogenase (EC 1.2.1.69): Streptomyces cattleya SCAT_0945 (F8JX40)
   L-glutamate gamma-semialdehyde dehydrogenase (EC 1.2.1.88): Homo sapiens
   inhibitors (-): 3-Benzyl-7,8-diacetoxy-2-methylchromone; 3-Phenyl-7-hydroxyflavone; 4'-Isopropylisoflavone; 7-Chloro-4A,5,6,7,8,8A-hexahydro-4-methyl-3-phenylcoumarin; 7-Hydroxy-4-phenylcoumarin; 7-Methyl-4-phenyl-3,4-dihydrocoumarin; ADPribose; Acacetin; Chloral hydrate; Daidzin; Disulfiram; Flavone; Genistein 7-O-beta-D-glucoside; Ononin; Prunetin; S-Methyl-N,N-diethylthiocarbamate sulfoxide; thio-NAD+

Pathway: Glycolysis/Gluconeogenesis (SABIO-RK).